LPGAT1: innate immunity interactions
Curated in InnateDB. Organism: Homo sapiens.

- Complex of 28 interactors (physical association). anti tag coimmunoprecipitation, epithelial cell, embryonic kidney cell line, PMID 21903422